rutin biosynthesis

Organisms with evidence: Vigna radiata
Source: PlantCyc 17.0

Identifier: PWY-5390
Pathway class: Flavonol Biosynthesis
Part of: superpathway of flavones and derivatives biosynthesis
Expected taxonomic range: Magnoliopsida
References: PMID 21411105, 3081917, 8693035, 9741300, 12098601, 12147730, 5423471, 13864833, 1898019, 14084592

Summary:
General background: Rutin is a flavonol glucoside that is widespread in the plant kingdom, and has been especially found in the Polygonaceae family. Rutin has several interesting pharmacological properties (e.g. antioxidative activity) that have been exploited in human medicine and nutrition. Quercetin-3-rhamnoside and its rutinoside, i.e. rutin has been demonstrated to possess antimalarial activity [PMID 3081917]. Rutin was identified as one of the most active agents of an aqueous crude extract of Baccharis trimera that was shown to express strong anti-inflammatory and analgesic properties [PMID 8693035]. The inhibitory effect against non-enzymatic lipid peroxidation, deoxyribose degradation [PMID 9741300] and on lipopolysaccharide-induced NO production [PMID 12098601] emphasizes the biological relevance of rutin in the treatment of related human conditions. Rutin production in plants has been found to be increased under the influence of UV-B radiation. Ambient radiation was the most effective mean to elevate rutin content, especially in leaves, indicating a possible involvement into UV protection [PMID 12147730]. Rutin content in plants also seems to be influenced by the photoperiod as its was promoted under far red (FR) conditions with no obvious changes in the overall production of phenolics [PMID 5423471]. About the pathway: The first conversion in the pathway forming the immediate precursor for rutin, quercetin 3-O-glucoside (isoquercetin) is carried out by the flavonol 3-O-glucosyltransferase (compare quercetin glycoside biosynthesis (Arabidopsis)). The enzyme catalyzing the final step in the pathway, i.e. flavonol-3-O-glucoside L-rhamnosyltransferase has been partially purified from mung bean [PMID 13864833]. The enzyme catalyzes the transfer from UDP-L-rhamnose to quercetin 3-O-glucoside forming rutin. Although dTDP-rhamnose had been considered as the primary donor [PMID 13864833] it has been demonstrated that UDP-L-rhamnose is the native donor for the transfer of L-rhamnose [PMID 1898019] [PMID 14084592]. It had long been a pending question how exactly UDP-L-rhamnose was biosynthesized in plants. It is clear now that UDP-L-rhamnose can be catalyzed from UDP-D-glucose (see UDP-β-L-rhamnose biosynthesis) [PMID 1898019] [PMID 14084592] which is an ubiquitous activated nucleotide sugar readily available for metabolic processes in plants.

Reactions in order:
1. (+)-taxifolin + 2-oxoglutarate + dioxygen => quercetin + succinate + CO2 + H2O (EC 1.14.20.6; RXN-527)
   enzyme: quercetin synthase [Ginkgo biloba], encoded by ANS/FLS; evidence: PMID 18779661. Note: The cDNA encoding the 2-oxoglutarate-iron dependent anthocyanidin synthase (ANS) converting the colorless (2R,3S,4S)-leucocyanidin into the colored cyanidin was identified in Ginkgo biloba. The protein was recombinant expressed in E. coli and its biochemical properties determined in vitro. It could be demonstrated that the anthocyanidin synthase was a bifunctional protein also accepting the dihydroflavonol (+)-taxifolin yielding quercetin, hence acting as a flavonol synthase (FLS). The ANS/FLS was expressed in most tissues of Ginkgo biloba except for stems and roots and coincided with the accumulation pattern of anthocyanins in this plant. The highest expression was found in mature fruits, stamens and ovules indicating the involvement of ANS/FLS in the anthocyanidin and flavonol biosynthetic pathways. It could be shown that abiotic stress such as cold, UV-B, sucrose, 2-chloroethylphosphonate, salicylate and 2-cis-abscisate strongly induced ANS in all tissues of Ginkgo. The induction of ANS/FLS in response to cold and UV-B could be explained by the presence of a light-responsive element in the up-stream region of the protein. The ANS/FLS protein possessed all four domains (two binding, one folding and one active site) typical for plant dioxygenases such as anthocyanidin synthase, flavonol synthase, flavanone 3-β-hydroxylase and flavone synthase.
   enzyme: flavonol synthase [Arabidopsis thaliana], encoded by FLS (AT5G08640); evidence: PMID 9112784, 12126705. Note: The gene encoding the flavonol synthase (FLS) involved in flavonoid biosynthesis was identified in Arabidopsis thaliana. The enzyme was recombinant expressed in E. coli and characterized. The purified enzyme catalyzed the formation of quercetin and kaempferol from its corresponding dihydroflavonol precursors.
   enzyme: quercetin synthase [Citrus unshiu], encoded by FLS; evidence: PMID 12180990, 12620339. Note: The cDNA encoding a bifunctional flavonol synthase/flavanone 3-dioxygenase (FLS) in Citrus unshiu was identified, cloned and recombinantly expressed in E. coli. The recombinant expressed protein was biochemically characterized and shown to belong to the 2-oxoglutarate-dependent dioxygenases (2-ODD). Two amino acid residues (Gly68, Gly261), probably involved in the correct folding of the protein, are highly conserved in all 2-ODD's and shown to be irreplaceable for enzyme activity in the Citrus FLS by site-directed mutagenesis. The recombinant protein acting as flavonol synthase (FLS) was able to catalyze the desaturation of both (+)-dihydrokaempferol and (+)-taxifolin to yield kaempferol and quercetin, respectively. In addition, FLS was shown to have a second enzymatic activity of flavanone 3-dioxygenase and was able to carry out the catalysis of the flavanones (2S)-naringenin and its unusual isomer (2R)-naringenin to form (+)-dihydrokaempferol and (-)-dihydrokaempferol, respectively.
   enzyme: flavonol synthase [Equisetum arvense], encoded by FLS; evidence: PMID 21353683. Note: Enzyme extract from infertile shoots of E. arvense was gel filtered and the fraction was radioactively labelled for flavonoid products. The enzyme fractions were then analyzed on TLC and autoradiography followed by biochemical characterization. The addition of Fe2+, 2 oxolgutarate and ascorbate to the labelled naringenin produced the dihydrokaempferol indicating the presence of flavanone 3β-hydrolase (FHT), this is followed by desaturation to form kaempferol catalyzed by the enzyme flavonol synthase (FLS) which also catalyzes the formation of quercetin.
   enzyme: taxifolin 2-oxoglutarate-dependent dioxygenase [Fagopyrum tataricum], encoded by FLS1; evidence: PMID 22563787. Note: The gene encoding the flavonol synthase, i.e. taxifolin 2-oxoglutarate-dependent dioxygenase (FLS1) was identified in Fagopyrum tataricum, cloned and recombinantly expressed and characterized in Escherichia coli. The protein was purified to homogeneity and shown to catalyze the 2-oxoglutarate dependent oxygenation of (+)-taxifolin to form quercetin and (+)-dihydrokaempferol to yield kaempferol. The results indicated (+)-taxifolin as the primary substrate for the taxifolin 2-oxoglutarate-dependent dioxygenase. A 3D structure modeled after an anthocyanidin synthase from Arabidopsis thaliana revealed typical 2-oxoglutarate-dependent dioxygenase (2-ODD) domains containing the conserved iron-binding and 2-oxoglutarate-binding sites. Generally, FLS1 was rich in random coils and α-helices and a nine-residue α-helix present at the N-terminus of FLS1 was proposed to contribute to protein conformation and catalytic activity. FLS1 was found to be expressed in an organ-specific manner. Although present in all organs investigated FLS1 was highly expressed in leaves and flowers, to a lower extend in stems and the least expressed in flower buds and immature seeds. These expression patterns coincide with the developmental accumulation of rutin and other flavonoids indicating the involvement of FLS1 in rutin biosynthesis in tartary buckwheat.
2. quercetin + UDP-α-D-glucose => UDP + quercetin-3-O-β-D-glucoside + H+ (EC 2.4.1.91; RXN1F-462)
   enzyme: flavonol 3-O-glucosyltransferase [Lotus japonicus], encoded by LjContig00222g0010297, Lj3g0021326, LjContig00155g0000309, LjContig00155g0013494, Lj4g0025345, Lj1g0007161, LjContig00155g0015810, Lj4g0004361, Lj6g0021042, LjContig00155g0015949, Lj1g0010913, Lj4g0013360, LjContig00155g0014724, LjContig00155g0003088, Lj2g0010208, Lj5g0002064
   enzyme: Glyma.02G104600 [Glycine max], encoded by Glyma.02G104600
   enzyme: Glyma.02G105300 [Glycine max], encoded by Glyma.02G105300
   enzyme: quercetin 3-O-glucosyltransferase [Arabidopsis thaliana], encoded by UGT73B4 (AT2G15490), UGT71D1 (AT2G29730), UGT73B3 (AT4G34131), UGT89B1 (AT1G73880), UGT76E2 (AT5G59590), UGT76E1 (AT5G59580), UGT71C3 (AT1G07260), UGT71C4 (AT1G07250), UGT88A1 (AT3G16520), UGT71B5 (AT4G15280), UGT72B3 (AT1G01420), UGT76E12 (AT3G46660), UGT78D3 (AT5G17030), UGT76E11 (AT3G46670), UGT71B8 (AT3G21800), UGT73B5 (AT2G15480), UGT71C5 (AT1G07240), UGT71C2 (AT2G29740)
   enzyme: quercetin-3-O-glucosyltransferase [Allium cepa], encoded by UGT73G1; evidence: PMID 14568073. Note: A flavonol glucosyltransferase was isolated from the epidermis of yellow onions (Allium cepa) recombinantly expressed in Escherichia coli and biochemically characterized with regard to molecular function and catalytic properties. The quercetin-O-glucosyltransferase (UGT73G1) catalyzed the transglucosylation of a wider spectrum of flavonoids but expressing high regiospecificity towards the positions C-3 (C-ring), C-7 (A-ring) and C-4' (B-ring) forming mono- and diglucosides in the process. Within the scope of compounds tested and using quercetin as substrate the monoglucosides quercetin 4'-O-glucoside, quercetin-3-glucoside and quercetin 7-O-glucoside were formed together with the diglucosides quercetin 3,4'-O-diglucoside and quercetin 3,7-O-diglucoside. Quercetin-3-O-glucoside and quercetin 3,4'-O-diglucoside were the main products indicating the involvement of UGT73G1 in the biosynthesis of the predominant flavonol glucosides which occur in onion. The molecular weight of the protein determined by SDS-PAGE was between 52 and 54 kDa but was not further specified. When the recombinant UGT73G1 was incubated with quercetin-3-glucoside the main product was quercetin 3,4'-O-diglucoside and the minor product quercetin 3,7-O-diglucoside indicating that quercetin-3-glucoside is the major intermediate for the biosynthesis of both diglucosides.
   enzyme: Glyma.12G058302 [Glycine max], encoded by Glyma.12G058302
   enzyme: Glyma.06G206700 [Glycine max], encoded by Glyma.06G206700
   enzyme: Glyma.11G134300 [Glycine max], encoded by Glyma.11G134300
   enzyme: quercetin 3-O-glucosyltransferase [Fagopyrum esculentum], gene not recorded (protein flavonoid 3-O-glucosyltransferase). Note: The formation of quercetin-3-glucoside from quercetin is catalyzed by the quercetin 3-O-glucosyltransferase which has been isolated from cotyledons of Fagopyrum esculentum (buckwheat). The enzyme was purified to homogeneity and characterized with regard to molecular function and catalytic properties. Quercetin 3-O-glucosyltransferase of buckwheat was very specific towards quercetin and UDP-α-D-glucose but also accepted with low efficiency kaempferol (15.2%) and apigenin (14.9%). The disproportional distribution of rutin in the leaves (very high in upper epidermis and lower in mesophyll and lower epidermis) versus the more consistent activity of quercetin 3-O-glucosyltransferase among all tissues of the leaves indicates that the enzyme functions in the precursor production of quercetin-3-glucoside for rutin biosynthesis especially in the upper epidermis. The quercetin 3-O-glucosyltransferase (Q-3-O-GT) activity mirrored the rutin accumulation observed in the various developmental phases during cotyledon growth. The activity of Q-3-O-GT rose with rutin accumulation and quickly decreased after rutin reached its peak emphasizing its role in rutin biosynthesis
   enzyme: quercetin 3-O-glucosyltransferase [Dimorphandra mollis], gene not recorded (protein flavonoid 3-O-glucosyltransferase). Note: Quercetin 3-O-glucosyltransferase, the enzyme catalyzing the 3-O-glucosylation of quercetin to yield quercetin-3-glucoside was isolated and partially purified from leaves of Dimorphandra mollis (fava d'anta or faveiro), a tree which belongs in the Fabaceae family and grows in the Brazilian savannah (cerrado). Under salt, drought or flood stress the concentration of quercetin, quercetin-3-glucoside and rutin increased along with the corresponding enzyme activities, i.e. quercetin 3-O-glucosyltransferase which was twice as high under flood stress compared to the control.
   enzyme: quercetin 3-O-glucosyltransferase [Rosa hybrid cultivar], encoded by UF3GT2. Note: A cDNA library derived from young, colored leaves of Rosa hybrid cultivar was employed to identify potential flavonol 3-O-glucosyltransferases using UF3GT fragments from Gentiana as a template. The resulting cDNA was recombinantly expressed in yeast and studied with regard to molecular function and biochemical properties. The recombinant flavonol 3-O-glucosyltransferase (UF3GT2) demonstrated a strict substrate affinity towards flavonol aglycones such as quercetin (100% relative activity), myricetin (43%) and kaempferol (42%) and did not glucosylate anthocyanins. The formed 3-O-glucosides, i.e. quercetin-3-glucoside, kaempferol-3-glucoside and myricetin 3-O-glucoside have been found in various rose cultivars. UF3GT2 transcripts were found especially at stage 3 of flower development (sepals open and petals are pink) and were co-expressed along with flavonol synthase indicating their involvement in flower pigmentation processes. Phylogenetic analysis also pointed towards an early gene duplication from UF3GT1 (anthocyanidin 3-O-glucosyltransferase; Rosa hybrid cultivar) before speciation.
   enzyme: quercetin 3-O-glucosyltransferase [Citrus x paradisi], encoded by F3OGT; inhibited by Fe2+, tetranitromethane, 2,4-dinitrobenzenesulfonyl chloride, diacetyl, 5,5'-dithio-bis-2-nitrobenzoate, 1-fluoro-2,4-dinitrobenzene, UDP (allosteric), Zn2+, Cu2+, N-bromosuccinimide, diethylpyrocarbonate; evidence: PMID 19733370. Note: A flavonol glucosyltransferase in Citrus paradise was identified and cloned using primers of a homologue glucosyltransferase from Citrus sinensis. The cDNA was expressed in Escherichia coli and shown to encode a flavonol 3-O-glucosyltransferase (F3OGT) with affinity towards the flavonol aglycones quercetin, kaempferol and myricetin catalyzing the formation of the corresponding 3-O-glucosides, i.e. quercetin-3-glucoside, kaempferol-3-glucoside and myricetin 3-O-glucoside. All other tested substrates, i.e. flavanone, dihydroflavonols, flavone, isoflavone and anthocyanidine were not accepted. The flavonol 3-O-glucosyltransferase regiospecifically glucosylated the flavonol 3-O position of ring C but was shown to depend in enzyme activity on the hydroxylation pattern of the B-ring. O-methylated flavonols (B-ring) were not accepted at all and the hydroxyl 3',4'-position (quercetin) was favored over both 4' (kaempferol) and 3',4',5'-position (myricetin). Quercetin was preferred under non-limiting substrate conditions whereas the enzyme exhibited the highest enzyme efficiency (Kcat/Km) towards kaempferol indicating a more efficient substrate binding at the active site than the other tested flavonols. Using inhibitors which are known to modify certain amino acids the importance of cysteine, histidine, arginine, tryptophan, and tyrosine residues for enzymatic activity was emphasized.
   enzyme: Glyma.02G104800 [Glycine max], encoded by Glyma.02G104800
   enzyme: UDP-glucose:quercetin 3-O-beta-D-glucosyltransferase [Citrus x paradisi], encoded by FGT; evidence: PMID 19733370. Note: A cDNA clone was isolated from Citrus x paradisi. The cDNA encoded a protein that is 96% homologous to C.sinensis FGT. The enzyme catalyzed the glycosylation of flavonol aglycones a quercetin, kaempferol and myricetin. This enzyme does not glucosylate the anthocyanadin, cyanidin unlike many FGT's isolated from other species.
   enzyme: Glyma.03G187600 [Glycine max], encoded by Glyma.03G187600
   enzyme: Glyma.U031524 [Glycine max], encoded by Glyma.U031524
   enzyme: Glyma.14G046500 [Glycine max], encoded by Glyma.14G046500
   enzyme: Glyma.01G067100 [Glycine max], encoded by Glyma.01G067100
   enzyme: quercetin 3-O-glucosyltransferase [Arabidopsis thaliana], encoded by UGT78D2 (AT5G17050); evidence: PMID 15807784, 17277900. Note: The At5g17050 gene has been found to encode a flavonoid 3-O-glucosyltransferase in Arabidopsis thaliana introducing a glucose group to the 3-position of the flavonoid C-ring. The gene was induced in response to plants overexpressing the PAP1 gene encoding an MYB transcription factor. Homozygote mutants bearing T-DNA insertions of the gene did not produce the protein and were found to contain significantly less anthocyanins than the wild type. The molecular function was confirmed by expressing recombinant proteins in E. coli. The enzyme accepted both anthocyanidins (cyanidin, pelargonidin and delphinidin) and flavonols (kaempferol, quercetin and myricetin) and converted them to the corresponding 3-O-glucosides. The enzyme also accepted flavonoids which have not been found in Arabidopsis (delphinidin, myricetin). The molecular function of At5g17050 as flavonoid/anthocyanin 3-O-glucosyltransferase was confirmed using the anthocyaninless1 (anl1) mutant of Arabidopsis which showed a dramatic loss of glucosylated anthocyanin. The gene At5g17050 was expressed in all tissues investigated such as rosette leaves, stems, flower buds and roots.
   enzyme: flavonol 3-O-glucosyltransferase [Arabidopsis thaliana], encoded by UGT73B2 (AT4G34135); evidence: PMID 14697269. Note: The cDNA encoding a flavonol 3-O-glucosyltransferase (AtGT-1) was isolated from Arabidopsis thaliana. Its molecular function of attaching glucose to the 3-O-position of the C-ring was confirmed as recombinant protein expressed in E. coli. However, although the enzyme preferred to glucosylate the 3-O-position of flavonols such as kaempferol, quercetin and isorhamnetin, flavonoids missing the 3-hydroxyl group such as the flavanones eriodictyol and naringenin or the flavones luteolin and apigenin were glucosylated with high efficiency at the 7-O-position of the A-ring. In contrary to the reported substrate specificity of this enzyme another author reported the characterization of an enzyme encoded by the same locus (At4g34135) that has been specific for the 7-O-position (A-ring) of flavonols, flavanones and flavones but also had a lower affinity to glucosylate the 3-O-position (C-ring) of kaempferol and quercetin, eventually also forming the flavonol 3,5-diglucosides. The reversed position preference of the two reported enzymes originating from the same locus remains to be validated but may reflect the low substrate specificity of that glucosyltransferase (UGT73B2). Additional information: The Arabidopsis locus At4g34135 consists of two splice variants (At4g34135.1 and At4g34135.2)
   enzyme: quercetin 3-O-glucosyltransferase [Arabidopsis thaliana], encoded by UGT73C6 (AT2G36790); evidence: PMID 12900416. Note: Using a functional genomics approach to identify candidate genes in mutant lines of Arabidopsis lacking the commonly found flavonol-3-O-rhamnoside-7-O-rhamnosides, the cDNA encoding UDP-glucose:flavonol-3-O-glycoside-7-O-glucosyltransferase (UGT73C6) was isolated from Arabidopsis thaliana. Its molecular function of attaching a glucosyl residue to the 7-O-position of the flavonols kaempferol, quercetin and their 3-O-glycoside derivatives was confirmed by expressing and characterizing the recombinant protein in E. coli. UGT73C6 expressed a 10 time higher specific activity towards kaempferol/quercetin 3-O-rhamnoside in comparison to the corresponding aglycones. The glycosylation pattern obtained from UGT78D1 mutants and the preference of the 7-O-glucosyltransferase (UGT73C6) for glycosides indicates that the 7-O-glucosylation is the second step in forming the predominant flavonol diglycosides (flavonol 3-O-rhamnoside-7-O-rhamnoside, flavonol 3-O-rhamnoside-7-O-glucoside) present in Arabidopsis.
   enzyme: quercetin 3-O-glucosyltransferase [Pisum sativum], gene not recorded; inhibited by UDP (allosteric); evidence: PMID 160697, 6462109. Note: Glucosyltransferases involved in the production of flavonol triglucoside have been identified in crude enzyme extracts from Pisum sativum seedlings. It could be shown that three different glucosyltransferases are involved in the sequential glucosylation of flavonol aglycones such as kaempferol, quercetin and myrecitin. The partially purified kaempferol 3-O-glucosyltransferase accepted only flavonol aglycones forming the corresponding flavonol 3-O-monoglucoside but was unable to glucosylate resultant mono- or diglucoside. Although the enzyme could use TDP-glucose, UDP-glucose was the preferred donor with a threefold higher rate of glucose incorporation.
   enzyme: Glyma.02G104700 [Glycine max], encoded by Glyma.02G104700
   enzyme: Glyma.09G128400 [Glycine max], encoded by Glyma.09G128400
   enzyme: quercetin-3-O-glucosyltransferase [Allium cepa], gene not recorded. Note: Enzyme activity of quercetin-3-O-glucosyltransferase catalyzing the formation of quercetin-3-glucoside from quercetin was found in crude extracts from onion bulks of various onion cultivars (cv) and characterized with regard to molecular and catalytic properties. Quercetin-3-O-glucoside was only a minor flavonol component of onions with an average of 0.8 mg/100 g fresh weight. The red onion had about 4.5 times that amount while the white cultivar contained only traces of that flavonol. Despite this finding, quercetin-3-O-glucosyltransferase activity (~1.2 nmol x mg protein^-1 x min^-1) was also found in white onion cultivars. The quercetin-3-O-glucosyltransferase of the yellow cultivar Sapporoki was used to specify its activity across the onion bulk. From outer scale 3 (3.83 nmol x mg protein^-1 x min^-1) to inner scale 6 (3.02 nmol x mg protein^-1 x min^-1) the glucosyltransferase activity was higher than in the first two outer scales (1.16 and 2.13 nmol x mg protein^-1 x min^-1, respectively) indicating an ongoing biosynthesis of quercetin-3-glucoside towards the center of the bulb.
   enzyme: quercetin 3-O-glucosyltransferase [Arabidopsis thaliana], encoded by UGT78D1 (AT1G30530); evidence: PMID 12900416. Note: Using a functional genomics approach to identify candidate genes in mutant lines of Arabidopsis lacking the commonly found flavonol-3-O-rhamnoside-7-O-rhamnosides, the cDNA encoding UDP-rhamnose:flavonol-3-O-rhamnosyltransferase (UGT78D1) was isolated from Arabidopsis thaliana. Its molecular function of attaching a rhamnosyl residue to the 3-O-position of the flavonols kaempferol and quercetin was confirmed by expressing and characterizing the recombinant protein in E. coli. The glycosylation pattern obtained from UGT78D1 mutants and the preference of the 7-O-glucosyltransferase (UGT73C6) for glycosides rather than flavonol aglycons indicates that the 3-O-rhamnosylation is the first step in forming the predominant flavonol diglycosides (flavonol 3-O-rhamnoside-7-O-rhamnoside, flavonol 3-O-rhamnoside-7-O-glucoside) present in Arabidopsis.
   enzyme: quercetin 3-O-glucosyltransferase [Arabidopsis thaliana], encoded by UGT73B1 (AT4G34138). Note: The Arabidopsis thaliana UGT73B1 gene was shown to encode a protein with glucosyltransferase activity. The enzyme was expressed in E. coli as a GST-fusion protein. The purified protein was assayed for its substrate specificity: the enzyme was shown to catalyze the glucosylation of the naturally-occuring 2-cis-abscisate, as well as its 'unnatural' counterpart (-)-ABA.
   enzyme: Glyma.16G176000 [Glycine max], encoded by Glyma.16G176000
   enzyme: quercetin 3-O-glucosyltransferase [Arabidopsis thaliana], encoded by UGT71B1 (AT3G21750); evidence: PMID 11641410. Note: UGT71B1 is a glucosyltransferase that can attach glucose to a number of hydroxylated phenolic compounds as well as quercetins [PMID 15352060] in vitro. To date, the subcellular location of this protein has not been identified and its biological role has not been established in vivo. Nevertheless, its in vitro ability to target gentisate, a derivative of salicylate, as well quercetin indicates that it could potentially play a role in plant defense [PMID 11641410, 15352060].
3. quercetin-3-O-β-D-glucoside + UDP-β-L-rhamnose => rutin + UDP + H+ (EC 2.4.1.159; RXN-8449)
   enzyme: flavonol-3-O-glucoside L-rhamnosyltransferase [Vigna radiata], gene not recorded; evidence: PMID 13864833, 1898019, 14084592. Note: The enzyme catalyzing the transfer of L-rhamnose to quercetin 3-O-glucoside to form rutin has been partially purified from leaves of mung bean (Phaseolus aureus). The enzyme, flavonol-3-O-glucoside L-rhamnosyltransferase specifically transfers L-rhamnose to the 6-position of the glucose attached to the 3-position of ring C. It has been shown that UDP-L-rhamnose was a more effective donor for L-rhamnose than its dTDP derivative.

Genes (60): ANS/FLS, FLS, FLS1, LjContig00222g0010297, Glyma.02G104600, Glyma.02G105300, UGT73B4, UGT73G1, UGT71D1, Glyma.12G058302, Lj3g0021326, Glyma.06G206700, LjContig00155g0000309, LjContig00155g0013494, Glyma.11G134300, UGT73B3, Lj4g0025345, UGT89B1, Lj1g0007161, UF3GT2, F3OGT, Glyma.02G104800, LjContig00155g0015810, Lj4g0004361, FGT, Lj6g0021042, UGT76E2, LjContig00155g0015949, Glyma.03G187600, Glyma.U031524, Lj1g0010913, Glyma.14G046500, Lj4g0013360, UGT76E1, UGT71C3, LjContig00155g0014724, UGT71C4, Glyma.01G067100, UGT78D2, LjContig00155g0003088, UGT88A1, UGT71B5, UGT72B3, UGT76E12, UGT78D3, UGT76E11, UGT73B2, UGT73C6, Lj2g0010208, UGT71B8, Glyma.02G104700, UGT73B5, Glyma.09G128400, UGT71C5, UGT78D1, UGT73B1, Lj5g0002064, UGT71C2, Glyma.16G176000, UGT71B1
